Toralactone (cpd17788) in ModelSEED biochemistry

formula C15H12O5, charge 0; SMILES COc1cc(=O)c2c(O)c3c(O)oc(C)cc3cc2c1; InChIKey NFNQIVIXHYXLPG-UHFFFAOYSA-N

Synonyms: 9,10-Dihydroxy-7-methoxy-3-methyl-1H-naphtho(2,3-c)pyran-1-one; 9,10-dihydroxy-7-methoxy-3-methyl-1H-benzo[g]isochromen-1-one

KEGG C17673; ChEBI 78029

Formed in:
- S-Adenosyl-L-methionine + nor-toralactone <=> S-Adenosyl-homocysteine + H+ + Toralactone (rxn55360)
Consumed in:
- NADH + O2 + H+ + Toralactone => NAD + CO2 + 1-(3,4,5-trihydroxy-7-methoxynaphthalen-2-yl)propan-2-one (rxn55361)